A scenario is the conversion of a defined substrate into a defined product. Each reaction list is pooled over the scenarios named above it and their alternative paths, so a single conversion may use only some of its reactions.

Scenarios: Raffinose to Melibiose and Fructose; Sucrose to Glucose1P and Fructose; Sucrose6P to Glucose6P and Fructose6P
  Phosphate + Sucrose <=> D-Fructose + Glucose-1-phosphate (EC 2.4.1.7)
  H2O + Melitose => D-Fructose + Melibiose (EC 3.2.1.26)
  H2O + 6-Phosphosucrose => D-glucose-6-phosphate + D-Fructose (EC 3.2.1.26)
  ATP + beta-D-Fructose <=> ADP + H+ + beta-D-Fructose 6-phosphate (EC 2.7.1.1, 2.7.1.4)

These steps belong to the SEED subsystem Sucrose utilization.